Organism: Homo sapiens

Transport:
Potassium: Pancreas, Beta cell, Cytoplasm => Extracellular Space; transporter in Pancreas, Beta cell, Cell Membrane

Function:
Putative subunit of the beta-cell ATP-sensitive potassium channel (KATP). Regulator of ATP-sensitive K(+) channels and insulin release

Enzyme or complex: ATP-binding cassette sub-family C member 8 (ABCC8, UniProt Q09428)